NELFB (Homo sapiens): relations recorded in Comparative Toxicogenomics Database
This database curates links between chemicals and genes. Its gene-to-gene pairs are inferred by rule, often only because both genes are linked to the same chemical, so the cited papers may not show a direct effect.

NELFB has its expression controlled by FGF2 [PMID 37664457].
NELFB has its state changed by ADIPOQ [PMID 19081562, 23665804, 29389661, 32088792]; AKR1C3 [PMID 19010312, 20036328, 23665804, 29389661, 32088792]; BMP15 [PMID 22366471, 23665804, 29389661, 32088792]; BMP2 [PMID 23313114, 23665804, 29389661, 32088792]; CGA [PMID 19501113, 20378682, 22451503, 23665804, 29389661, 32088792]; CGB3 [PMID 8263139, 18191855, 19368227, 20130263, 22429990, 22461451 and 4 more]; CGB5 [PMID 8263139, 18191855, 19368227, 20130263, 22429990, 22461451 and 4 more]; CGB8 [PMID 8263139, 18191855, 19368227, 20130263, 22429990, 22461451 and 4 more]; COMT [PMID 15288375, 23665804, 29389661, 32088792]; CYP19A1 [PMID 9435150, 16024248, 16030167, 16054388, 16569475, 21259292 and 6 more]; CYP1A1 [PMID 23665804, 29389661, 31374317, 32088792]; CYP2C19 [PMID 9714305, 23665804, 29389661, 32088792]; ESR1 [PMID 16061840, 23665804, 29389661, 32088792]; ESRRA [PMID 20351196, 23665804, 29389661, 32088792]; FGF8 [PMID 23665804, 29389661, 32088792]; FGF9 [PMID 22798350, 23665804, 29389661, 32088792]; FSHB [PMID 8263139, 17028438, 18535249, 19081562, 19501113, 22067323 and 14 more]; GDF9 [PMID 22366471, 23665804, 29389661, 32088792]; HSD17B1 [PMID 16054388, 18855374, 23665804, 29389661, 32088792]; HSD17B12 [PMID 16166196, 17280614, 17641292, 23665804, 29389661, 32088792]; HSD17B2 [PMID 16054388, 23665804, 29389661, 32088792]; HSD17B4 [PMID 16054388, 23665804, 29389661, 32088792]; HSD17B7 [PMID 16054388, 23665804, 29389661, 32088792]; IGF1 [PMID 17656051, 19081562, 21239528, 21315524, 22798350, 23152920 and 4 more]; IGF2 [PMID 23665804, 24055520, 29389661, 32088792].
NELFB has its state changed by LHB [PMID 8263139, 19394185, 23433069, 23665804, 29389661, 32088792]; NAMPT [PMID 23315983, 23665804, 29389661, 32088792]; PRL [PMID 2943108, 12650681, 23665804, 29389661, 32088792]; SULT1E1 [PMID 23665804, 29389661, 32088792]; TGFB1 [PMID 18635743, 23665804, 29389661, 32088792]; TNF [PMID 16030167, 23665804, 29389661, 32088792].
NELFB is affected by 17beta-estradiol [PMID 23665804, 29389661, 32088792]; 17beta-hydroxy-17-methylestra-4,9,11-trien-3-one [PMID 28751236]; 2,2',4,4'-Tetrabromodiphenyl ether [PMID 31675489]; 2,4,6-tribromophenol [PMID 31675489]; 2,4-dibromophenyl 2,4,6-tribromophenyl ether [PMID 31675489]; 3,3',5,5'-tetrabromobisphenol A [PMID 31675489]; 4,4'-sulfonyldiphenol [PMID 29389661]; Arsenic [PMID 25304211, 31135185]; FR900359 [PMID 37730182]; N(alpha)-methyl-L-tryptophan [PMID 31054353]; bisphenol A [PMID 28751236]; coumarin [PMID 35688186]; decabromodiphenyl ether [PMID 31675489]; doxorubicin [PMID 29803840]; ivermectin [PMID 32959892]; tamoxifen [PMID 23665804]; valproic acid [PMID 29154799].
NELFB is in a complex with AR; ESR1.